Reaction: gamma-glutamyl-beta-aminopropiononitrile + CO2 + H2O = 3-cyano-L-alanine + H(+) + glutamate
Mass and charge balanced.
Compounds:
- gamma-glutamyl-beta-aminopropiononitrile (MNXM1104882; chebi:28092), C8H13N3O3, charge 0, SMILES N#CCCNC(=O)CC[C@H](N)C(=O)O
- CO2 (MNXM13; chebi:16526), CO2, charge 0, SMILES O=C=O
- H2O (WATER; mnx:WATER), H2O, charge 0, SMILES [H]O[H]
- 3-cyano-L-alanine (MNXM1105116; chebi:77860), C4H6N2O2, charge 0, SMILES N#CC[C@H]([NH3+])C(=O)[O-]
- H(+) (MNXM1; mnx:PROTON), H, charge 1, SMILES [H+]
- glutamate (MNXM741172; chebi:14321), C5H8NO4, charge -1, SMILES [NH3+]C(CCC(=O)[O-])C(=O)[O-]

The same reaction in each source database:
- ModelSEED: H+ + L-3-Cyanoalanine + DL-Glutamate = H2O + CO2 + gamma-Glutamyl-3-aminopropiononitrile

Names: R_gamma_Glutamyl_beta_aminopropiononitrile_amidohydrolase; R_R03971_c

Source identifiers: ModelSEED rxn31443
MetaNetX MNXR179803
